L-valine biosynthesis in Methanocorpusculum labreanum (strain ATCC 43576 / DSM 4855 / Z)

Class: Amino-acid biosynthesis

Sub-pathway: L-valine from pyruvate
Step 2 of 4: Ketol-acid reductoisomerase (NADP(+)), gene ilvC (Mlab_0602), UniProt A2SR20, EC 1.1.1.86
  (2R)-2,3-dihydroxy-3-methylbutanoate + NADP(+) = (2S)-2-acetolactate + NADPH + H(+) [RHEA:22068]
  (2R,3R)-2,3-dihydroxy-3-methylpentanoate + NADP(+) = (S)-2-ethyl-2-hydroxy-3-oxobutanoate + NADPH + H(+) [RHEA:13493]
  Cofactors: Mg(2+)
  Evidence for the pathway: by sequence model
